Pathway: (R)-mevalonate biosynthesis
Organism: Ganoderma lucidum (Ling zhi medicinal fungus) (Bracket fungus)

Class: Metabolic intermediate biosynthesis

Sub-pathway: (R)-mevalonate from acetyl-CoA
Step 2 of 3: Hydroxymethylglutaryl-CoA synthase, gene HMGS, UniProt K7PL94, EC 2.3.3.10
  acetoacetyl-CoA + acetyl-CoA + H2O => (3S)-3-hydroxy-3-methylglutaryl-CoA + CoA + H(+) [RHEA:10188]
  Evidence for the pathway: by similarity
Step 3 of 3: 3-hydroxy-3-methylglutaryl-coenzyme A reductase, UniProt B2KX91, EC 1.1.1.34
  (R)-mevalonate + 2 NADP(+) + CoA = (3S)-3-hydroxy-3-methylglutaryl-CoA + 2 NADPH + 2 H(+) [RHEA:15989] PMID:18460810
  Location: Endoplasmic reticulum membrane; Multi-pass membrane protein
  Function: HMG-CoA reductase; part of the first module of ergosterol biosynthesis pathway that includes the early steps of the pathway, conserved across all eukaryotes, and which results in the formation of mevalonate from acetyl-coenzyme A (acetyl-CoA) (PubMed:18460810). This module also plays a key role in the biosynthesis of triterpenes such as ganoderic acids (GA), a group of highly oxygenated lanostane-type triterpenoids which are well recognized as a main group of unique bioactive compounds in the medicinal mushroom Ganoderma lucidum (Probable) (PubMed:23138457). In this module, the acetyl-CoA acetyltransferase catalyzes the formation of acetoacetyl-CoA (By similarity). The hydroxymethylglutaryl-CoA synthase HMGS then condenses acetyl-CoA with acetoacetyl-CoA to form HMG-CoA (PubMed:23138457). The rate-limiting step of the early module is the reduction to mevalonate by the 3-hydroxy-3-methylglutaryl-coenzyme A (HMG-CoA) reductase (PubMed:18460810).
